Category: desmosomal cadherin
Organism: Homo sapiens
Source: HGNC, functional category of intercellular communication
Parent category: desmosome

Members (7):
1. DSC1, DSC2, DSC3, DSG1, DSG2, DSG3, DSG4